# HJV (hemojuvelin BMP co-receptor)

Organism: Homo sapiens
Source: CollecTRI2
Regulator class: other regulator or complex
Content: signed links from curated resources and from text mining of abstracts (ExTRI2); counts in brackets are statements of an increase or a decrease

Activated targets (2):
- HAMP (hepcidin antimicrobial peptide): GOA; PMID 18326817
- TFRC (transferrin receptor): GOA

Repressed targets (1):
- BMP6 (bone morphogenetic protein 6): GOA
